Pathway: Pigment biosynthesis
Organism: Metarhizium robertsii (strain ARSEF 23 / ATCC MYA-3075) (Metarhizium anisopliae (strain ARSEF 23))

Class: Pigment biosynthesis

Member: Conidial pigment biosynthesis dehydratase EthD, gene EthD, UniProt E9F647, EC 1.-.-.-
  Function: Dehydratase; part of the Pks1 gene cluster that mediates the biosynthesis of an anthraquinone derivative pigment that contributes to conidial pigmentation that provides protection from UV radiation, heat and cold stress (PubMed:28447400). The polyketide synthase Pks1 produces 1-acetyl-2,4,6,8-tetrahydroxy-9,10-anthraquinone though condensation of acetyl-CoA with malonyl-CoA (Probable). The dehydratase EthD and the laccase Mlac1 further convert the anthraquinone derivative into the final conidial pigment (Probable).
  Evidence for the pathway: experimental (PMID:28447400)
Member: Laccase 1, gene Mlac1, UniProt E9F648, EC 1.10.3.-
  Cofactors: Cu cation
  Location: Cell surface
  Function: Laccase; part of the Pks1 gene cluster that mediates the biosynthesis of an anthraquinone derivative pigment that contributes to conidial pigmentation that provides protection from UV radiation, heat and cold stress (PubMed:28447400, PubMed:29958281). The polyketide synthase Pks1 produces 1-acetyl-2,4,6,8-tetrahydroxy-9,10-anthraquinone though condensation of acetyl-CoA with malonyl-CoA (PubMed:25445307, PubMed:28447400, PubMed:29958281). The dehydratase EthD and the laccase Mlac1 further convert the anthraquinone derivative into the final conidial pigment (PubMed:28447400, PubMed:29958281).
  Evidence for the pathway: experimental (PMID:28447400)
Member: Polyketide synthase 1, gene Pks1, UniProt E9F646, EC 2.3.1.-
  Function: Polyketide synthase; part of the Pks1 gene cluster that mediates the biosynthesis of an anthraquinone derivative pigment that contributes to conidial pigmentation that provides protection from UV radiation, heat and cold stress (PubMed:25445307, PubMed:28447400, PubMed:29958281). The polyketide synthase Pks1 produces 1-acetyl-2,4,6,8-tetrahydroxy-9,10-anthraquinone though condensation of acetyl-CoA with malonyl-CoA (PubMed:29958281). The dehydratase EthD and the laccase Mlac1 further convert the anthraquinone derivative into the final conidial pigment (PubMed:20382249, PubMed:25445307, PubMed:28447400).
  Evidence for the pathway: experimental (PMID:25445307, PMID:28447400, PMID:29958281)
